(2R,4S)-2-methyl-2,4-dihydroxydihydrofuran-3-one (cpd22811) in ModelSEED biochemistry

formula C5H8O4, charge 0, mass 132.0; SMILES C[C@@]1(O)OC[C@H](O)C1=O; InChIKey CCVJVKWZZMMBHB-WVZVXSGGSA-N

Synonyms: (2R,4S)-2,4-dihydroxy-2-methyldihydrofuran-3(2H)-one; (R)-DHMF; 1-deoxy-alpha-L-glycero-pento-2,3-diulo-2,5-furanose; Pro-AI-2

MetaCyc CPD-10773; ChEBI 71316

Formed in:
- 4-5-dihydroxy-2-3-pentanedione => (2R,4S)-2-methyl-2,4-dihydroxydihydrofuran-3-one (rxn20806)
- (2R,4S)-2-methyl-2,3,3,4-tetrahydroxytetrahydrofuran => H2O + (2R,4S)-2-methyl-2,4-dihydroxydihydrofuran-3-one (rxn20808)